kavain biosynthesis

Organisms with evidence: Piper methysticum
Source: MetaCyc
The source copy stores no step order; order and directions below are inferred from shared metabolites.

Identifier: PWY-8103
Pathway class: Phenylpropanoid Derivative Biosynthesis
Part of: superpathway of kavalactone biosynthesis
Expected taxonomic range: Piper

Reaction steps:
1. cinnamoyl-CoA + 2 malonyl-CoA + an [acp] domain within a polyketide synthase + 2 H+ => (6E)-3,5-dioxo-7-phenylhept-6-enoyl-[styrylpyrone synthase] + 2 CO2 + 3 coenzyme A (RXN-20998)
   enzyme: styrylpyrone synthase 1 [Piper methysticum], encoded by SPS1
   follows step 2
2. (6E)-3,5-dioxo-7-phenylhept-6-enoyl-[styrylpyrone synthase] => (E)-4-hydroxy-6-(styryl)pyran-2-one + an [acp] domain within a polyketide synthase (RXN-20999)
   enzyme: styrylpyrone synthase 1 [Piper methysticum], encoded by SPS1
3. (E)-4-hydroxy-6-(styryl)pyran-2-one + NADPH + H+ => (E)-5,6-dihydro-4-hydroxy-6-(styryl)pyran-2-one + NADP+ (EC 1.3.1.M26; RXN-20965)
   enzyme: styrylpyrone 5,6-reductase, gene not recorded (protein styrylpyrone reductase 1)
   enzyme: styrylpyrone 5,6-reductase [Piper methysticum], encoded by KLR1
4. (E)-5,6-dihydro-4-hydroxy-6-(styryl)pyran-2-one + S-adenosyl-L-methionine => (R)-(+)-kavain + S-adenosyl-L-homocysteine + H+ (EC 2.1.1.M66; RXN-20966)
   enzyme: styrylpyrone 4-O-methyltransferase, gene not recorded (protein styrylpyrone O-methyltransferase 1)
   enzyme: styrylpyrone 4-O-methyltransferase [Piper methysticum], encoded by KOMT1

Genes (3): SPS1, KLR1, KOMT1
